SLC32A1 (Homo sapiens): relations recorded in Comparative Toxicogenomics Database
Gene-to-gene relations here were derived automatically, often by joining two papers through a shared chemical. They need not mean that one gene acts on the other.

SLC32A1 has its expression controlled by NOG [PMID 27188386].
SLC32A1 is affected by 2-palmitoylglycerol [PMID 37199045]; Aflatoxin B2 alpha [PMID 30157460]; Arsenic [PMID 25304211]; N-methyl-4-phenylpyridinium [PMID 24810058]; all-trans-retinoic acid [PMID 23724009, 34742744]; arsenite(3-) [PMID 23974009]; benzo[a]pyrene [PMID 27901495]; butanal [PMID 26079696]; dorsomorphin [PMID 27188386]; lead(0) [PMID 28903495]; pentanal [PMID 26079696]; phenylmercury acetate [PMID 27188386]; sodium arsenite [PMID 25879800]; trichostatin A [PMID 24935251]; valproic acid [PMID 24935251, 25979313, 34742744].